Pathway figure: Dietary Fatty Acids and the Aging Brain
Paper: Dietary Fatty Acids and the Aging Brain. Greg M. Cole, et al. Nutr Rev. ;68(0 2):S102-S111. PMC4019000, F1
Automatic matches of the figure's words to Homo sapiens gene names (unchecked): BDNF, ABO, INSR, PTEN, PDK1, PDK2, IDE, LOX, TES, GSK3B, GSK3A, RXRA

Caption: DHA reduces the production of the β-amyloid peptides (Aβ) from amyloid precursor protein (APP) by increasing expression of the anti-amyloidogenic chaperone LR11, a protein which prevents APP from reaching the proteolytic secretases that cut Aβ from APP. DHA can also reduce expression of presenilin 1 (PS1), a critical component of the gamma secretase that creates Aβ. Reducing Aβ production lowers levels of Aβ oligomers (Aβ0) that act on candidate membrane receptors (X-R) with multiple deleterious signal transduction effects. By incorporating into membrane phospholipids, DHA may also have multiple “fluidizing” effects on membrane structure, lipid raft and protein-protein coupling discussed in the text. DHA incorporation will also competitively reduce membrane levels of arachidonic acid (AA), whose release from membrane phospholipids by phospholipase A2 (PLA2) generates free intracellular AA that is a substrate for cyclooxygenase (COX) and lipoxygenase (LOX) enzymes that produce various prostaglandin (PG), Hete and leukotriene (LT) products known to promote inflammation and excitotoxicity that are elevated in AD pathogenesis. Aβ0 activate inflammation in glia and neuronal cPLA2 resulting in elevated AA and its COX and LOX products in AD and APP transgenic mice. DHA not only reduces these products but DHA itself is transformed by LOX to a potent neuroprotective mediator, neuroprotectin D1 (NPD1) and related mediators which have anti-inflammatory, neuroprotective and other anti-AD activities. DHA can activate PPAR and RxR transcription factors. DHA has also been reported to be rate limiting for phosphatidylserine on the inner membrane leaflet which promotes docking with the PI3-K product PIP-3 and resultant activation of both Akt and upstream PDK, the critical effectors of PI3-K /PDK/ Akt survival signaling pathway stemming from activation of insulin and neurotrophic factor receptors. Signaling through this PI3-K pathway upregulates an Aβ protease insulin degrading enzyme (IDE), has multiple pro-survival effects on apoptotic regulators (“survival signals”) that protect neurons and also inhibits a major tau kinase, GSK3β. Through this or other actions DHA also reduces activity of another important tau kinase, JNK. GSK3β and JNK are known to hyperphosphorylate tau resulting in neurofibrillary tangle formation, but they also target the critical insulin receptor substrates (IRS-1 and 2). This causes IRS to uncouple from both insulin and neurotrophic factor receptors and be rapidly degraded resulting in a state of insulin/neurotrophin resistance. This is likely to contribute to synaptic loss and a dying back of neuritic arbor. Finally, DHA can increase production of brain derived neurotrophic factor (BDNF), a factor, which plays an important positive role in activity-dependent synaptic plasticity, but is lost in AD. In summary, DHA has multiple pleiotropic activities predicted to slow AD pathogenesis at many levels.
